SynGO synapse annotation of Rab8b
Organism: Rattus norvegicus
Type: Gene Ontology causal activity model
Rationale: Analyses of highly purified synaptic vesicles by mass spectrometry indicates that Rab8B co-purifiies with synaptic vesicles. However, using the distribution of EGFP-Rab8B in hippocampal neurons as visualised by immunofluorescence microscopy does not support enrichment on synaptic vesicles. Together with results from Takamori et al and Wilhelm et al, this suggests that Rab8B is present at presynaptic terminals but not on synaptic vesicles.. Experimental description: Legend to Table 1 "Complete survey of the rat SV Rabome" 27/3/2017 Pim: - Personal communication with the authors (John Chua of, at that time, the Jahn Lab) informed us that the species of the pEGFP-Rab8B construct was Canis Lupus (wolf). - Based on the data presented in Table.1 on SV localizaton annotation is made against the rat species.

Annotated activities:
1. activity of Rab8b [PMID 20926670]
   occurs in: presynapse (part of cerebral hemisphere) [PMID 20926670]

Gene products: Rab8b